A KEGG ortholog group

Functional classification:
  KEGG Orthology (KO) > Brite Hierarchies > Protein families: signaling and cellular processes > Prokaryotic defense system
  Prokaryotic defense system > Toxin-antitoxin system (TA system) > Type II TA system > HigB-HigA

Name of this ortholog: antitoxin HigA-1
KEGG ortholog K21498
Symbol: higA-1

Genes in model organisms:
  Escherichia coli K-12 MG1655: ybaQ, yddM
  Pseudomonas aeruginosa PAO1: PA4674
  Synechocystis sp. PCC 6803: slr5021

References:
  Budde PP et al. Characterization of a higBA toxin-antitoxin locus in Vibrio cholerae. J Bacteriol 189:491-500 (2007) doi:10.1128/JB.00909-06
